ERK cascade ( IGF1 signaling pathway )

Organism: Homo sapiens
Source: INOH (Pathway Commons 12) MI0027261

References, PMID: 16916571, 16818181, 16621671

Steps in order:

Reaction 1: Phosphorylation
Reaction: MEK1/2(MKK1/2) -> MEK1/2(MKK1/2)_p {phosphorylated}
Location: cytosol
Catalysed by: Raf_act
Where:
  MEK1/2(MKK1/2): family of Homo sapiens MAP2K2, MAP2K1; Caenorhabditis elegans mek-2; Drosophila melanogaster Dsor1
  MEK1/2(MKK1/2)_p: family of Homo sapiens MAP2K2, MAP2K1; Caenorhabditis elegans mek-2; Drosophila melanogaster Dsor1
  Raf_act: family of Homo sapiens RAF1, BRAF, ARAF; Caenorhabditis elegans lin-45; Drosophila melanogaster Raf
References, PMID: 16916571
Followed by: step 2

Reaction 2: Phosphorylation
Reaction: ERK1/2 -> ERK1/2_p {phosphorylated}
Location: cytosol
Catalysed by: MEK1/2(MKK1/2)_p {phosphorylated}
Where:
  ERK1/2: family of Homo sapiens MAPK3, MAPK1; Caenorhabditis elegans mpk-1; Drosophila melanogaster rl
  ERK1/2_p: family of Homo sapiens MAPK3, MAPK1; Caenorhabditis elegans mpk-1; Drosophila melanogaster rl
References, PMID: 16818181
Followed by: step 3

Reaction 3: Translocation
Reaction: ERK1/2_p {phosphorylated} [cytosol] -> ERK1/2_p {phosphorylated} [nucleus]
References, PMID: 16818181
Followed by: step 4

Reaction 4: Phosphorylation
Reaction: ELK-1 -> ELK-1_p {phosphorylated}
Location: nucleus
Catalysed by: ERK1/2_p {phosphorylated}
Where:
  ELK-1: any of ELK1
  ELK-1_p: any of ELK1
References, PMID: 16916571

Genes (8): ARAF, BRAF, ELK1, MAP2K1, MAP2K2, MAPK1, MAPK3, RAF1
Caenorhabditis elegans genes: lin-45, mek-2, mpk-1
Drosophila melanogaster genes: Dsor1, Raf, rl